Organism: Staphylococcus aureus (strain USA300)

Member: Elongation factor P, gene efp (SAUSA300_1490), UniProt Q2FGJ3
  Location: Cytoplasm
  Function: Involved in peptide bond synthesis. Stimulates efficient translation and peptide-bond synthesis on native or reconstituted 70S ribosomes in vitro. Probably functions indirectly by altering the affinity of the ribosome for aminoacyl-tRNA, thus increasing their reactivity as acceptors for peptidyl transferase.
  Evidence for the pathway: by sequence model

Pathway: polypeptide chain elongation (protein biosynthesis) in Staphylococcus aureus (strain USA300).
